HECTD2
Type: protein
Organism: Homo sapiens
Identifier: Q5U5R9
Protein name: Probable E3 ubiquitin-protein ligase HECTD2

Curated causal relations that act on it:
Ub:E2 (complex: E2 conjugating enzyme, Ubiquitin) up-regulates the activity of HECTD2 by ubiquitination.
  Evidence (PMID 34199813; Homo sapiens): The ubiquitination process is mediated sequentially by three classes of enzymes consisting of a Ub-activating enzyme E1, a Ub-conjugating enzyme E2, and a Ub ligase E3. Ub is first activated by E1 in an adenosine 5′-triphosphate (ATP)-dependent manner t